Differentially expressed genes in different stages treated with cAMP

Organism: Plasmodium falciparum 3D7
Source: Malaria Parasite Metabolic Pathways (MPMP)

Proteins in the map:
- PF3D7_0107500: Niemann-Pick type c1-related protein
- PF3D7_1357900: pyrroline-5-carboxylate reductase, putative
- PF3D7_0817300: conserved Plasmodium protein, unknown function, asparagine-rich antigen
- PF3D7_1465900: 40S ribosomal protein S3
- PF3D7_0611000: SNARE associated Golgi protein, putative
- PF3D7_1009200: ribonuclease, putative
- PF3D7_1220900
- PF3D7_0212500: conserved Plasmodium protein, unknown function
- PF3D7_0424600: plasmodium exported protein (phistb)
- PF3D7_1211800: polyubiquitin
- PF3D7_1201600: NIMA related kinase 3
- PF3D7_0913200: elongation factor 1-beta
- PF3D7_1255100: rifin
- PF3D7_0600200
- PF3D7_0700700
- PF3D7_1115900: palmitoyltransferase DHHC9
- PF3D7_0922400: para-aminobenzoic acid synthetase
- PF3D7_1040100: rifin
- PF3D7_1446400: pyruvate dehydrogenase E1 component subunit beta
- PF3D7_0317600: 40S ribosomal protein S11, putative
- PF3D7_0422400: 40S ribosomal protein S19
- PF3D7_0629300: phospholipase, putative phosphatidylcholine-sterol acyltransferase, putative
- PF3D7_0217800: 40S ribosomal protein S26
- PF3D7_1303500
- PF3D7_0809600: peptidase family C50, putative separase, putative
- PF3D7_1023900
- PF3D7_0114000
- PF3D7_1238900: protein kinase 2
- PF3D7_1308200: carbamoyl phosphate synthetase
- PF3D7_0115500: erythrocyte membrane protein 1 (PfEMP1), pseudogene
- PF3D7_1371800: Plasmodium exported protein, unknown function
- PF3D7_1141800
- PF3D7_1331400: CPW-WPC family protein
- PF3D7_1428700: heme/steroid binding domain containing protein, putative
- PF3D7_0822000: mitochondrial ribosomal protein L4 precursor, putative
- PF3D7_1343000: phosphoethanolamine N-methyltransferase
- PF3D7_0403800: alpha/beta hydrolase, putative
- PF3D7_0932100: protein MAM3, putative
- PF3D7_1130000
- PF3D7_0900100: erythrocyte membrane protein 1, PfEMP1
- PF3D7_0828300: conserved Plasmodium protein, unknown function
- PF3D7_0828500: translation initiation factor eIF-2B subunit alpha, putative
- PF3D7_0424700: serine/threonine protein kinase, FIKK family
- PF3D7_0415300: cdc2-related protein kinase 3
- PF3D7_1235700: ATP synthase subunit beta, mitochondrial
- PF3D7_1008200: flap endonuclease, putative
- PF3D7_1302800: 40S ribosomal protein S7, putative
- PF3D7_0103400: zinc-carboxypeptidase, putative
- PF3D7_0826100: HECT-like E3 ubiquitin ligase, putative
- PF3D7_0632500: erythrocyte membrane protein 1, PfEMP1
- PF3D7_0420000: zinc finger protein, putative
- PF3D7_0316800: 40S ribosomal protein S15A, putative
- PF3D7_0617600: PIR protein stevor
- PF3D7_1200300: PIR protein rifin
- PF3D7_1116600: dolichyl-diphosphooligosaccharide--protein glycosyltransferase subunit STT3, putative
- PF3D7_0722400: OBG-like ATPase 1, putative
- PF3D7_1108500: succinate--CoA ligase [ADP-forming] subunit alpha, putative
- PF3D7_1237600: periodic tryptophan protein 1, putative
- PF3D7_0707800
- PF3D7_1238800: acyl-CoA synthetase
- PF3D7_1239000
- PF3D7_1209300: telomere repeat-binding zinc finger protein, putative
- PF3D7_0708500: heat shock protein 86 family protein
- PF3D7_0913500: apicoplast-minus ipp-rescued 4
- PF3D7_0518500: ATP-dependent RNA helicase DDX23, putative
- PF3D7_0501700
- PF3D7_1406400: pentatricopeptide repeat domain-containing protein 1
- PF3D7_1342600: myosin A
- PF3D7_0724300
- PF3D7_1338100
- PF3D7_0103800
- PF3D7_0627800: acetyl-CoA synthetase
- PF3D7_0404700: dipeptidyl aminopeptidase 3
- PF3D7_1368200: ABC transporter E family member 1, putative
- PF3D7_0810500: protein phosphatase PPM7, putative
- PF3D7_1428200: major facilitator superfamily domain-containing protein, putative, MFS5
- PF3D7_0703500: erythrocyte membrane-associated antigen
- PF3D7_1211900: non-SERCA-type Ca2+ -transporting P-ATPase, ATP4
- PF3D7_1411900: p1/s1 nuclease, putative
- PF3D7_1029600: adenosine deaminase
- PF3D7_1200200: PIR protein rifin
- PF3D7_0316600
- PF3D7_1430100: serine/threonine protein phosphatase 2A activator
- PF3D7_1216200: glycerol-3-phosphate dehydrogenase [NAD+], putative
- PF3D7_0917900: PfHsp70-2
- PF3D7_0207700
- PF3D7_1334700: MSP7-like protein
- PF3D7_0905400
- PF3D7_0929400: high molecular weight rhoptry protein 2
- PF3D7_0204900: 2-methoxy-6-polyprenyl-1,4-benzoquinol methylase, mitochondrial, putative
- PF3D7_1362400: calpain
- PF3D7_0313100: ubiquitin-protein ligase, putative
- PF3D7_1343600: UDP-N-acetylglucosamine pyrophosphorylase, putative
- PF3D7_0717700: serine--tRNA ligase, putative
- PF3D7_0411900: DNA polymerase alpha
- PF3D7_1466400
- PF3D7_1339900: ABC transporter B family member 5, putative, ABCB5
- PF3D7_0303900: phosphatidylethanolamine-binding protein, putative
- PF3D7_0506900: rhomboid protease ROM4
- PF3D7_0505300: UDP-n-acetylglucosamine transporter, putative
- PF3D7_1447000
- PF3D7_0809500: histone acetyltransferase subunit NuA4, putative
- PF3D7_1249900: ribosomal RNA small subunit methyltransferase a2, putative
- PF3D7_0400200
- PF3D7_0402400: Plasmodium exported protein, unknown function gametocyte exported protein 18
- PF3D7_0509000
- PF3D7_1017200: enoyl-CoA hydratase-related protein, putative
- PF3D7_0310700: trafficking protein particle complex subunit 4, putative
- PF3D7_0216000
- PF3D7_1116000
- PF3D7_1205800: high mobility group protein B3, putative
- PF3D7_1334800: MSP7-like protein
- PF3D7_1229300: phil1-interacting candidate pic1
- PF3D7_1011000
- PF3D7_0930600: peptidyl-prolyl cis-trans isomerase
- PF3D7_1316600: CTP:phosphocholine cytidylyltransferase
- PF3D7_0522500: 50S ribosomal protein L17, apicoplast, putative
- PF3D7_1133200: conserved Plasmodium protein, unknown function
- PF3D7_0113600
- PF3D7_0920200: CS domain protein, putative
- PF3D7_1131500: conserved Plasmodium protein, unknown function
- PF3D7_1236700: S-adenosyl-methyltransferase, putative
- PF3D7_0624100: conserved Plasmodium protein, unknown function
- PF3D7_0908600: ribosomal RNA methyltransferase, putative
- PF3D7_1458500
- PF3D7_1439900: triosephosphate isomerase
- PF3D7_0407100: methyltransferase, putative
- PF3D7_1354400
- PF3D7_0409200
- PF3D7_0614800
- PF3D7_1039000: serine/threonine protein kinase, FIKK family
- PF3D7_0409600: replication protein A1, large subunit
- PF3D7_1366400: rhoptry protein RHOP148
- PF3D7_0514600: ribose-5-phosphate isomerase
- PF3D7_0517000: 60S ribosomal protein L12, putative
- PF3D7_0113200
- PF3D7_0317800
- PF3D7_1240600
- PF3D7_1106200: conserved Plasmodium protein, unknown function
- PF3D7_0803500: AAA family ATPase, putative
- PF3D7_1414300: 60S ribosomal protein L10, putative
- PF3D7_0926300: protein kinase, putative
- PF3D7_0917600: pre-mRNA-splicing factor ATP-dependent RNA helicase PRP43, putative
- PF3D7_1033600: pre-mRNA-splicing factor cef1, putative
- PF3D7_1437800: 41-2 protein antigen precursor trafficking protein particle complex subunit 5, putative
- PF3D7_0401800: Plasmodium exported protein (PHISTb), unknown function
- PF3D7_1420000: splicing factor 3B subunit 4, putative
- PF3D7_1323000: beta-hydroxyacyl-ACP dehydratase
- PF3D7_0935800: cytoadherence linked asexual protein 9
- PF3D7_1113100: protein tyrosine phosphatase
- PF3D7_0525800
- PF3D7_0718400: ribosomal protein S8, mitochondrial, putative
- PF3D7_0602500
- PF3D7_1366500: nucleoside diphosphate kinase
- PF3D7_0301100
- PF3D7_0211800
- PF3D7_1021800: schizont egress antigen-1
- PF3D7_0406200: parasitophorous vacuole membrane protein s16; sexual stage-specific protein s16
- PF3D7_0918900: gamma-glutamylcysteine synthetase
- PF3D7_1035100: probable protein, unknown function
- PF3D7_1215200: peptidyl-prolyl cis-trans isomerase
- PF3D7_0420300: AP2 domain transcription factor
- PF3D7_0709100
- PF3D7_0218400: ATPdependent RNA helicase ddx47, putative
- PF3D7_0612800
- PF3D7_1217600: anaphase-promoting complex subunit 10, putative
- PF3D7_0624700: N-acetylglucosaminylphosphatidylinositol deacetylase, putative
- PF3D7_0727800: cation transporting ATPase, putative
- PF3D7_1468800
- PF3D7_1344800: aspartate carbamoyltransferase
- PF3D7_1010300: succinate dehydrogenase subunit 4, putative
- PF3D7_1446900: glutaminyl-peptide cyclotransferase, putative
- PF3D7_0831600: cytoadherence linked asexual protein 8
- PF3D7_1476600: Plasmodium exported protein, unknown function
- PF3D7_0800400: rifin PIR protein
- PF3D7_1311500: 26S protease regulatory subunit 7, putative; 26S proteasome AAA-ATPase subunit RPT1, putative
- PF3D7_0802300: periodic tryptophan protein 2, putative
- PF3D7_0215700: DNA-directed RNA polymerase II subunit RPB2
- PF3D7_0202900: palmitoyltransferase, putative
- PF3D7_0616800: malate:quinone oxidoreductase, putative
- PF3D7_0603200: mitochondrial chaperone BCS1, putative
- PF3D7_0803000: peptidyl-prolyl cis-trans isomerase
- PF3D7_1434300: Hsp70/Hsp90 organizing protein
- PF3D7_0307200: 60S ribosomal protein L7, putative
- PF3D7_1372200: histidine-rich protein III
- PF3D7_1476800: lysophospholipase, putative
- PF3D7_0821300: ATP-dependent RNA helicase dhx36, putative
- PF3D7_1445400: protein serine/threonine kinase-1
- PF3D7_1148900
- PF3D7_0911900: inhibitor of cysteine proteases falstatin
- PF3D7_1408900: tRNA-dihydrouridine synthase, putative
- PF3D7_1035200: S-antigen
- PF3D7_1243700: ubiquitin-conjugating enzyme E2, putative
- PF3D7_0408700: perforin-like protein 1
- PF3D7_1424100: 60S ribosomal protein L5, putative
- PF3D7_0512200: glutathione synthetase
- PF3D7_0320900
- PF3D7_1216900: DNA-binding chaperone, putative
- PF3D7_1371600
- PF3D7_1037500: dynamin-like protein
- PF3D7_0800300: erythrocyte membrane protein 1, PfEMP1
- PF3D7_0936800: Plasmodium exported protein (PHISTc), unknown function
- PF3D7_0405100: protein transport protein Sec24B, putative
- PF3D7_0615500: cdc2-related protein kinase 5
- PF3D7_0113000: glutamic acid-rich protein
- PF3D7_1243600
- PF3D7_1324800: dihydrofolate synthase/folylpolyglutamate synthase
- PF3D7_1367000: suppressor of kinetochore protein 1, putative
- PF3D7_1429800: coatamer beta subunit, putative

Category: Physiology > Other functional processes
